Pathway figure: Role of transforming growth factor (TGF)B in cancer progression
Paper: Connection between inflammation and carcinogenesis in gastrointestinal tract: Focus on TGF-β signaling. Suntaek Hong, et al. World J Gastroenterol. 2010 May 7;16(17):2080-2093. PMC2864833, F3
Text mining of the figure suggests these Homo sapiens genes: TGFB1, TGFB3, TGFB2

Caption: Role of transforming growth factor (TGF)-β in cancer progression. TGF-β is a secreted polypeptide that signals via receptor serine/threonine kinases and intracellular Smad effectors. TGF-β inhibits proliferation and induces apoptosis in various cell types. Accumulation of loss-of-function mutations in the TGF-β receptor or Smad genes classifies the pathway as a tumor suppressor in humans. In addition, various oncogenic pathways directly inactivate the TGF-β receptor-Smad pathway, thus favoring tumor growth. On the other hand, all human tumors overproduce TGF-β whose autocrine and paracrine actions promote tumor cell invasiveness and metastasis. Accordingly, TGF-β induces epithelial to mesenchymal transition (EMT).
